Glycolysis in Nitrosomonas eutropha (strain DSM 101675 / C91 / Nm57)

Class: Carbohydrate degradation

Sub-pathway: D-glyceraldehyde 3-phosphate from glycerone phosphate
Step 1 of 1: Triosephosphate isomerase, gene tpiA (Neut_0920), UniProt Q0AHK2, EC 5.3.1.1
  D-glyceraldehyde 3-phosphate = dihydroxyacetone phosphate [RHEA:18585]
  Location: Cytoplasm
  Function: Involved in the gluconeogenesis. Catalyzes stereospecifically the conversion of dihydroxyacetone phosphate (DHAP) to D-glyceraldehyde-3-phosphate (G3P).
  Evidence for the pathway: by sequence model

Sub-pathway: pyruvate from D-glyceraldehyde 3-phosphate
Step 2 of 5: Phosphoglycerate kinase, gene pgk (Neut_1579), UniProt Q0AFQ9, EC 2.7.2.3
  (2R)-3-phosphoglycerate + ATP = (2R)-3-phospho-glyceroyl phosphate + ADP [RHEA:14801]
  Location: Cytoplasm
  Evidence for the pathway: by sequence model
Step 4 of 5: Enolase, gene eno (Neut_2482), UniProt Q0AD93, EC 4.2.1.11
  (2R)-2-phosphoglycerate = phosphoenolpyruvate + H2O [RHEA:10164]
  Cofactors: Mg(2+)
  Location: Cytoplasm. Secreted. Cell surface
  Evidence for the pathway: by sequence model
